# Pitavastatin magnesium
KEGG drug D11092
Also called: Zypitamag (TN)

## Properties
* Formula: (C25H23FNO4)2. Mg
* Exact mass: 864.3073
* Mol weight: 865.21

## Efficacy
* Antihyperlipidemic, HMG-CoA reductase inhibitor

## Diseases
* Primary hyperlipidemia
* Mixed dyslipidemia

## Targets
* HMGCR

## Pathways of the targets
* Terpenoid backbone biosynthesis (hsa00900)

## Metabolism
* Enzyme: CYP2C9

## Class
* Hypolipidemic agent
* DG01946  Hypolipidemic agent
* DG01660  HMG-CoA reductase inhibitor
* Metabolizing enzyme substrate
* DG01642  CYP2C9 substrate

## Classification
* Anatomical Therapeutic Chemical (ATC) classification > C CARDIOVASCULAR SYSTEM > C10 LIPID MODIFYING AGENTS > C10A LIPID MODIFYING AGENTS, PLAIN > C10AA HMG CoA reductase inhibitors > C10AA08 Pitavastatin
* USP drug classification > Cardiovascular Agents > Dyslipidemics, HMG CoA Reductase Inhibitors > Pitavastatin
* USP drug classification > Kidney Agents > HMG CoA Reductase Inhibitors > Pitavastatin
* Drug groups > Hypolipidemic agent > DG01946  Hypolipidemic agent > DG01660  HMG-CoA reductase inhibitor > DG01838  Pitavastatin
* Drug groups > Metabolizing enzyme substrate > DG01642  CYP2C9 substrate > DG01838  Pitavastatin
* Target-based classification of drugs > Enzymes > Oxidoreductases (EC1) > Dehydrogenases > HMGCR
* Drug metabolizing enzymes and transporters [br08309.html] > Drug metabolizing enzymes

## Comment
* ATC code: C10AA08
* Chemical structure group: DG01838
* Product (DG01838): D01862<US> D10568<JP/US> D11092<US>

## Cross-references
* PubChem: 376219017
